SCS3 and YFT2 Link Transcription of Phospholipid Biosynthetic Genes to ER Stress and the UPR
SCS3 and YFT2 Link Transcription of Phospholipid Biosynthetic Genes to ER Stress and the UPR. Robyn D. Moir, et al. PLoS Genet. 2012 Aug;8(8):e1002890. PMC3426550, F6

Cross-talk between the different pathways is illustrated by the central role of PI synthesis and DAG production/utilization. The arrangement of the steps in the Kennedy and CDP-DAG pathways for the synthesis of PC is modified from Carman and Han . The role of the ERMES complex in transporting PS from the ER to the mitochondria for conversion to PE and its return to the ER is represented by a red box. Genes encoding all four components of the complex (MDM10, MDM12, MDM34 and MMM1) exhibited alleviating interactions when both SCS3 and YFT2 were deleted (; the alleviating interaction between MDM10 and the SCS3 YFT2 double deletion was identified with relaxed criteria, 38 pixel size difference, p = 0.006, ε = 0.18). The synthesis of PE and PC from lysoPE and lyso PC is omitted for clarity. The steps in the synthesis of inositol phosphates are modified from York . The pathway for the synthesis of complex sphingolipids is modified from Dickson . Steps involving genes that interact genetically with SCS3 and/or YFT2 show the gene name above three boxes which indicate the relative strength and sign of the interactions. Aggravating (green) and alleviating (red) interactions are ordered from left to right for the scs3 Δ, yft2 Δ and scs3 Δ yft2 Δ strains using the values in . A colorbar shows the intensity of the interactions. Phosphatidic acid, PA; diacylglycerol, DAG; triglyceride, TG; lipid droplet, LD, Gro, glycerol; DHAP, dihydroxyacetone phosphate; Glu, glucose; Ins, inositol; PME, phosphatidyl monomethylethanolamine; PDE, phosphatidyl dimethylethanolamine; Etn, ethanolamine; Cho, choline., dihydrosphingosine, DHS; phytosphingosine, PHS; inositolphosphoceramide, IPC; mannosyl-inositolphosphoceramide, MIPC; mannosyl-diinositolphosphoceramide, M(IP)2.

Candidate Homo sapiens genes, from OCR of the figure and alias matching: PGP, TG, IRS4, CSH1, MIP, PC
